 succinate-semialdehyde dehydrogenase (NADP+) (NAD/NADP-dependent betaine aldehyde dehydrogenase, betB, UniProt Q02DY9)

Organism: Pseudomonas aeruginosa UCBPP-PA14
EC: 1.2.1.8
Copies in the complex: 4

Function:
Involved in the biosynthesis of the osmoprotectant glycine betaine. Catalyzes the reversible oxidation of betaine aldehyde to the corresponding acid.

Reactions catalysed:
Succinic acid semialdehyde + Water + NADP => NADPH + 2 Hydrogen Ion + Succinic acid